GMCL1 (germ cell-less homolog 1 (Drosophila))
Signalling relations curated in SPIKE. Organism: Homo sapiens.

- Upstream: PMAIP1 inhibits (-) GMCL1 by physical interaction [Chen 2005, PMID 15694340]
- Upstream: STAT3 activates (+) GMCL1 by transcription regulation [Frank 2007, PMID 17129668]